A drug

Properties
  Component: Isopropanol, (Methylated alcohol | Ethanol)

Efficacy
  Disinfectant (topical)

Name of this drug: Isopropanol and methylated alcohol
KEGG drug D04732
Also called: Alcohol (TN)

Classification
  Therapeutic category of drugs in Japan > 2  Agents affecting individual organs > 26  Epidermides > 261  Antimicrobial agents > 2615  Alcohols
  Therapeutic category of drugs in Japan > 2  Agents affecting individual organs > 26  Epidermides > 261  Antimicrobial agents > 2619  Others

Comment
  Therapeutic category: 2615 2619
  Product: D04732<JP>

Cross-references
  PubChem: 17398151
